A KEGG ortholog group

## Diseases
  Hereditary prostate cancer (H02530)

## Functional classification
  KEGG Orthology (KO) > Not Included in Pathway or Brite > Unclassified: signaling and cellular processes > Signaling proteins

Name of this ortholog: beta-microseminoprotein
KEGG ortholog K25684
Symbol: MSMB

## Genes in model organisms
  Homo sapiens (human): MSMB
  Mus musculus (house mouse): Msmb
  Rattus norvegicus (rat): Msmb
  Danio rerio (zebrafish): msmb, msmbl

## References
  Ochiai Y et al. Human gene for beta-microseminoprotein: its promoter structure and chromosomal localization. J Biochem 117:346-52 (1995) PMID:7608123
